Organism: Escherichia coli K-12

Components:
fruA (PTS system fructose-specific EIIB'BC component, UniProt P20966)
fruB (Multiphosphoryl transfer protein, UniProt P69811)

Ligands: D-Fructose (CHEBI:15824)
EC: 2.7.1.202
Rhea reactions: RHEA:49252
Evidence: biological system reconstruction evidence based on inference from background scientific knowledge used in manual assertion (ECO:0005547)
References: PMID 23985145, PMID 8626640, PMID 16339738

Complex: Fructose-specific enzyme II complex
Complex Portal accession: CPX-5941
Also called: Fructose PTS permease complex; Fructose permease complex; PTS system fructose-specific EII complex

Involved in the transport of fructose across the cell membrane as part of the phosphoenolpyruvate:sugar phosphotransferase system (PTS). The fructose-specific PTS has no requirement for hpr/ptsH (P0AA04), fruB combines a IIA domain with a HPr domain. fruA contains a duplicated EIIB domain (EIIB' domain) in the N-terminal which lacks the active site and functions to facilitate phosphoryl transfer between the EIIA domain of diphosphoryl transfer protein (DTP) and the EIIB domain.

Properties: The bacterial phosphoenolpyruvate:sugar phosphotransferase system (PTS) couples a phosphorylation cascade to active sugar translocation across the membrane. The first two steps of the PTS involve autophosphorylation of enzyme I (EI, P08839) by phosphoenolpyruvate and subsequent phosphoryl transfer to a histidine phosphocarrier protein (hpr). The phosphoryl group is transferred from HPr to a sugar-specific permease complex. The EII complexes usually consist of three proteins or protein domains, IIA, IIB and IIC, The IIA and IIB proteins are cytoplasmic phosphoryl carrier proteins or protein domains while the membrane-embedded IIC proteins/domains catalyze sugar phosphorylation concomitantly with sugar uptake into the cytoplasm.

Gene Ontology: fructose import across plasma membrane (GO:1990539); fructose binding (GO:0070061); transmembrane transporter complex (GO:1902495); phosphoenolpyruvate-dependent sugar phosphotransferase system (GO:0009401); protein-phosphocysteine-D-fructose-phosphotransferase system transporter activity (GO:0090582); protein-N(PI)-phosphohistidine-fructose phosphotransferase system transporter activity (GO:0022877)